Pathway figure: circRNA expression profiling of colon tissue from mesalazine-treated mouse of inflammatory bowel disease reveals an important circRNA-miRNA-mRNA pathway
Paper: circRNA expression profiling of colon tissue from mesalazine-treated mouse of inflammatory bowel disease reveals an important circRNA-miRNA-mRNA pathway. Wei Zhou, et al. Aging (Albany NY). 2021 Apr 15;13(7):10187-10207. PMC8064189, F1

Caption: The workflow of this study. We first induced IBD mouse model with DSS, and then administrated mesalazine by gavage. At the end of the experiment, we collected colon tissues and blood from eyes of mice to measure colon length, conducted H&E staining, and determined the expression levels of inflammation-related cytokines IL-6 and TNF-α in serum. At the same time, we explored the circRNA expression profiling of colon tissue using next-generation RNA-seq and then carried out a series of bioinformatics analysis and preliminary validation experiments.
